MNXR192690: reaction in the MetaNetX namespace

Reaction: fusidate [side 1] = fusidate [side 2]
Mass and charge balanced. Transport between compartments.

The same reaction in each source database:
- Rhea 35103: fusidate(in) = fusidate(out)
